sulfur reduction III (MetaCyc pathway; reactions matched in BKMS-react)

- NAD(P)H sulfur oxidoreductase (CoA-dependent) (EC 1.8.1.18); ferredoxin hydrogenase (EC 1.12.7.2): hydrogen sulfide + NADP+ = sulfur + NADPH + H+
   note: natural substrates
   ids: MetaCyc RXN-14537; BRENDA BR50615
- NAD(P)H sulfur oxidoreductase (CoA-dependent) (EC 1.8.1.18): hydrogen sulfide + NAD+ = sulfur + NADH + H+
   note: natural substrates
   ids: MetaCyc RXN-14537_WOP; BRENDA BR50615_WOP
Gene names in square brackets are Swiss-Prot proteins with that EC number.